Curated model of A. baumannii ATCC 19606 (BioModels MODEL2406250008): Fatty acid degradation; rn00650 Butanoate metabolism; rn01100 Metabolic pathways; rn01200 Carbon metabolism; rn01212 Fatty acid metabolism
Organism: Acinetobacter baumannii ATCC 19606 = CIP 70.34 = JCM 6841
1 reaction and 1 gene.

- FAD + Butanoyl-CoA <-> Crotonoyl-CoA + FADH2 in the cytoplasm. butanoyl-CoA:electron-transfer flavoprotein 2,3-oxidoreductase (EC 1.3.3.6, 1.3.8.1, 1.3.8.7, 1.3.99.-), encoded by PROKKA_02811.